Organism: Bordetella bronchiseptica (strain ATCC BAA-588 / NCTC 13252 / RB50) (Alcaligenes bronchisepticus)

Sub-pathway: 5-amino-1-(5-phospho-D-ribosyl)imidazole-4-carboxamide from 5-amino-1-(5-phospho-D-ribosyl)imidazole-4-carboxylate
Step 1 of 2: Phosphoribosylaminoimidazole-succinocarboxamide synthase, gene purC (BB1410), UniProt Q7WMI1, EC 6.3.2.6
  5-amino-1-(5-phospho-D-ribosyl)imidazole-4-carboxylate + L-aspartate + ATP = (2S)-2-[5-amino-1-(5-phospho-beta-D-ribosyl)imidazole-4-carboxamido]succinate + ADP + phosphate + 2 H(+) [RHEA:22628]
  Evidence for the pathway: by sequence model

Sub-pathway: N(2)-formyl-N(1)-(5-phospho-D-ribosyl)glycinamide from N(1)-(5-phospho-D-ribosyl)glycinamide (formate route)
Step 1 of 1: Formate-dependent phosphoribosylglycinamide formyltransferase, gene purT (BB4500), UniProt Q7WEY0, EC 6.3.1.21
  N(1)-(5-phospho-beta-D-ribosyl)glycinamide + formate + ATP => N(2)-formyl-N(1)-(5-phospho-beta-D-ribosyl)glycinamide + ADP + phosphate + H(+) [RHEA:24829]
  Evidence for the pathway: by sequence model

Sub-pathway: 5-amino-1-(5-phospho-D-ribosyl)imidazole from N(2)-formyl-N(1)-(5-phospho-D-ribosyl)glycinamide
Step 2 of 2: Phosphoribosylformylglycinamidine cyclo-ligase, gene purM (BB4060), UniProt Q7WG60, EC 6.3.3.1
  2-formamido-N(1)-(5-O-phospho-beta-D-ribosyl)acetamidine + ATP = 5-amino-1-(5-phospho-beta-D-ribosyl)imidazole + ADP + phosphate + H(+) [RHEA:23032]
  Location: Cytoplasm
  Evidence for the pathway: by sequence model

Pathway: IMP biosynthesis via de novo pathway (purine metabolism) in Bordetella bronchiseptica (strain ATCC BAA-588 / NCTC 13252 / RB50) (Alcaligenes bronchisepticus).
